MNXR172365: methylglyoxal reductase (NADPH)

Reaction: 2-Hydroxy-2-phenylacetaldehyde (MNXM1099844) + NADP(+) (MNXM5) = NADPH (MNXM738702) + phenylglyoxal (MNXM75004)
Not balanced or not checked.
Compounds:
- 2-Hydroxy-2-phenylacetaldehyde (MNXM1099844; sabiorkM:30370)
- NADP(+) (MNXM5; chebi:58349), C21H25N7O17P3, charge -3, SMILES NC(=O)C1=CC=C[N+]([C@@H]2O[C@H](COP(=O)([O-])OP(=O)([O-])OC[C@H]3O[C@@H](N4C=NC5=C4N=CN=C5N)[C@H](OP(=O)([O-])[O-])[C@@H]3O)[C@@H](O)[C@H]2O)=C1
- NADPH (MNXM738702; chebi:57783), C21H26N7O17P3, charge -4, SMILES NC(=O)C1=CN([C@@H]2O[C@H](COP(=O)([O-])OP(=O)([O-])OC[C@H]3O[C@@H](N4C=NC5=C4N=CN=C5N)[C@H](OP(=O)([O-])[O-])[C@@H]3O)[C@@H](O)[C@H]2O)C=CC1
- phenylglyoxal (MNXM75004; chebi:88868), C8H6O2, charge 0, SMILES O=CC(=O)C1=CC=CC=C1
EC numbers: 1.1.1.283 (methylglyoxal reductase (NADPH))

The same reaction in each source database:
- SABIO-RK 14507: H+ + NADPH + Phenylglyoxal = NADP+ + 2-Hydroxy-2-phenylacetaldehyde
